DAP12 signaling

Organism: Homo sapiens
Source: Reactome R-HSA-2424491

In response to receptor ligation, the tyrosine residues in DAP12's immunoreceptor tyrosine-based activation motif (ITAM) are phosphorylated by Src family kinases. These phosphotyrosines form the docking site for the protein tyrosine kinase SYK in myeloid cells and SYK and ZAP70 in NK cells. DAP12-bound SYK autophosphorylates and phosphorylates the scaffolding molecule LAT, recruiting the proximal signaling molecules phosphatidylinositol-3-OH kinase (PI3K), phospholipase-C gamma (PLC-gamma), GADS (GRB2-related adapter downstream of SHC), SLP76 (SH2 domain-containing leukocyte protein of 76 kDa), GRB2:SOS (Growth factor receptor-bound protein 2:Son of sevenless homolog 1) and VAV. All of these intermediate signalling molecules result in the recruitment and activation of kinases AKT, CBL (Casitas B-lineage lymphoma) and ERK (extracellular signal-regulated kinase), and rearrangement of the actin cytoskeleton (actin polymerization) finally leading to cellular activation. PLC-gamma generates the secondary messengers diacylglycerol (DAG) and inositol-1,4,5-trisphosphate (InsP3), leading to activation of protein kinase C (PKC) and calcium mobilization, respectively (Turnbull & Colonna 2007, Klesney-Tait et al. 2006).
References, PMID: 17110943, 15884055, 17220916

Parent pathway: DAP12 interactions

Steps in order:

Reaction 1: Phosphorylation of DAP12
Reaction: DAP12 receptors:DAP12 dimer [plasma membrane] + FYN,LCK [cytosol] + 4 ATP [cytosol] -> DAP12 receptors:p-Y91,Y102-DAP12 dimer [plasma membrane] + 4 ADP [cytosol]
Enzyme or catalyst: FYN,LCK [cytosol], protein tyrosine kinase activity (EC 2.7.10.2)
Crosslinking of receptors associated with DAP12 leads to phosphorylation of tyrosine residues in their cytoplasmic ITAM by SRC family kinases (Turnbull & Colonna 2007). This initiates downstream signaling. FYN and LCK have both been found physically and functionally associated with receptors using DAP12 signaling and have been demonstrated to be involved in DAP12 phosphorylation (Mason et al. 2006).
Where:
  DAP12 receptors:DAP12 dimer = complex of DAP12 receptors, DAP12 dimer
  DAP12 receptors = any of CD94:NKG2C:HLA-E, NKG2D dimer, TREM2
  CD94:NKG2C:HLA-E = complex of CD94:NKG2C, HLA-E
  CD94:NKG2C = complex of KLRD1, KLRC2
  HLA-E (as a complex) = complex of HLA-E, B2M(21-119)
  NKG2D dimer = complex of 2 KLRK1
  DAP12 dimer = complex of 2 TYROBP
  FYN,LCK = any of Fyn, LCK
  DAP12 receptors:p-Y91,Y102-DAP12 dimer = complex of p-Y91,Y102-DAP12 dimer, DAP12 receptors, FYN,LCK
  p-Y91,Y102-DAP12 dimer = complex of 2 p-Y91,Y102-TYROBP
  p-Y91,Y102-TYROBP: with O4'-phospho-L-tyrosine at 91, O4'-phospho-L-tyrosine at 102
References, PMID: 17220916, 16709819
Follows, from another pathway: DAP12 interacts with NKG2C (in DAP12 interactions); Interaction of DAP12 and NKG2D (in DAP12 interactions); Interaction of DAP12 and TREM2 (in DAP12 interactions)
Leads to: step 2

Reaction 2: Recruitment of SYK to p-DAP12
Reaction: DAP12 receptors:p-Y91,Y102-DAP12 dimer [plasma membrane] + SYK [cytosol] -> DAP12 receptors:p-DAP12:SYK [plasma membrane]
Phosphorylated ITAM on DAP12 serves as the docking site for the two SH2 domains of SYK or ZAP70. Binding leads to SYK activation (Lanier et al. 1998, McVicar et al. 1998).
Where:
  DAP12 receptors:p-DAP12:SYK = complex of DAP12 receptors:p-Y91,Y102-DAP12 dimer, SYK
References, PMID: 9830044, 9490415, 9396765, 18691974
Leads to: step 3

Reaction 3: Phosphorylation of SYK
Reaction: 6 ATP [cytosol] + DAP12 receptors:p-DAP12:SYK [plasma membrane] -> DAP12 Receptors:p-DAP12:p-6Y-SYK [plasma membrane] + 6 ADP [cytosol]
Enzyme or catalyst: DAP12 receptors:p-DAP12:SYK [plasma membrane], protein tyrosine kinase activity (active unit: SYK) (EC 2.7.10.2)
The binding of SYK to DAP12 induces conformational changes that result in SYK activation. Around ten autophosporylated tyrosine residues have been identified in SYK, regulating activity and serving as docking sites for other proteins. Sites include Y131 of interdomain A, Y323, Y348, and Y352 of interdomain B, Y525 and Y526 within the activation loop of the kinase domain and Y630 in the C-terminus (Zhang et al. 2002, Lupher et al. 1998, Furlong et al. 1997).
SYK is phosphorylated by Src family kinases and this acts as an initiating trigger by generating a few molecules of activated SYK, which then initiate SYK autophosphorylation (Hillal et al. 1997, Castro et al. 2010)
Where:
  DAP12 Receptors:p-DAP12:p-6Y-SYK = complex of DAP12 receptors:p-Y91,Y102-DAP12 dimer, p-6Y-SYK
  p-6Y-SYK: with O4'-phospho-L-tyrosine at 348, O4'-phospho-L-tyrosine at 352, O4'-phospho-L-tyrosine at 525, O4'-phospho-L-tyrosine at 526, O4'-phospho-L-tyrosine at 131, O4'-phospho-L-tyrosine at 323
References, PMID: 20554527, 9830044, 9396765
Leads to: step 14, step 4, step 16, step 13, step 8, step 10

Reaction 4: Phosphorylation of LAT by p-SYK
Reaction: LAT-2 [plasma membrane] + 5 ATP [cytosol] -> 5 ADP [cytosol] + p-5Y-LAT-2 [plasma membrane]
Enzyme or catalyst: DAP12 Receptors:p-DAP12:p-6Y-SYK [plasma membrane], protein tyrosine kinase activity (active unit: SYK/LCK/ZAP-70) (EC 2.7.10.2)
LAT is palmitoylated and membrane-associated adaptor protein. It rapidly becomes tyrosine-phosphorylated upon receptor engagement. LAT has nine conserved tyrosine residues of which five have been shown to undergo phosphorylation (Y127, Y132, Y171, Y191 and Y226). Src family kinases, SYK and ZAP-70 efficiently phosphorylate LAT on these tyrosine residues (Jiang & Cheng 2007, Paz et al. 2001). Phosphorylation of LAT creates binding sites for the Src homology 2 (SH2) domain proteins PLC-gamma1, GRB2 and GADS, which indirectly bind SOS, VAV, SLP-76 and ITK (Wange 2000).
Where:
  p-5Y-LAT-2: with O4'-phospho-L-tyrosine at 127, O4'-phospho-L-tyrosine at 132, O4'-phospho-L-tyrosine at 171, O4'-phospho-L-tyrosine at 191, O4'-phospho-L-tyrosine at 226
References, PMID: 11368773, 16938345, 10072481, 11752630
Leads to: step 5

Reaction 5: Recruitment of GRB2:SOS to p-5Y-LAT
Reaction: p-SHC1:GRB2:SOS [cytosol] + p-5Y-LAT-2 [plasma membrane] -> p-5Y-LAT:p-SHC1:GRB2:SOS1 [plasma membrane]
GRB2 is an adapter protein that contains a central SH2 domain flanked by N- and C-terminal SH3 domains. GRB2 acts downstream of receptor protein-tyrosine kinases and is involved in Ras and MAP kinase pathway activation by associating with the guanine exchange factor (GEF) SOS. GRB2 is constitutively bound to SOS through its SH3 domains, which interact with a proline-rich sequence in the C-terminal part of SOS (Chardin et al. 1993). Following phosphorylation of LAT, the GRB2:SOS complex binds to the phosphorylated tyrosines and is thereby translocated to the inner face of the plasma membrane where inactive RAS:GDP resides. The three distal tyrosines, Y171, Y191 and Y226 of LAT are responsible for GRB2 association (Balagopalan et al. 2010, Zhang et al. 2000).
Where:
  p-SHC1:GRB2:SOS = complex of p-Y239,Y240,Y317-SHC1-2, GRB2-1:SOS1
  p-Y239,Y240,Y317-SHC1-2: with O4'-phospho-L-tyrosine at 239, O4'-phospho-L-tyrosine at 240, O4'-phospho-L-tyrosine at 317
  GRB2-1:SOS1 = complex of GRB2-1, SOS1
  p-5Y-LAT:p-SHC1:GRB2:SOS1 = complex of p-SHC1:GRB2:SOS, p-5Y-LAT-2
References, PMID: 20610546, 8663278, 10811803, 8493579
Follows, from another pathway: Interaction of GRB2:SOS complex with p-SHC1 (in FCERI mediated MAPK activation)
Leads to: step 6, step 9
Leads on, in another pathway, to: RAS GEFs promote RAS nucleotide exchange (in RAF/MAP kinase cascade)

Reaction 6: Recruitment of GADS:SLP-76 to p-5Y-LAT
Reaction: p-5Y-LAT:p-SHC1:GRB2:SOS1 [plasma membrane] + GADS:SLP76 [cytosol] -> p-5Y-LAT:p-SHC1:GRB2:SOS1:GADS:SLP76 [plasma membrane]
Gads/GRAP2 (GRB2-related adapter protein 2) is member of the GRB2 adaptor family with a central SH2 domain and linker region flanked by amino- and carboxy-terminal SH3 domains. SLP-76 associates constitutively via its central 20-amino acid proline-rich domain with the C-terminal SH3 domain of Gads, which recruits it to LAT following receptor stimulation. Upon LAT phosphorylation, Gads:SLP-76 complex principally binds to phosphorylated LAT tyrosine 191, with a reduced amount of binding to phosphorylated tyrosine 171 and no interaction with phosphorylated tyrosines 132 or 226 (Houtman et al. 2004, Zhu et al. 2003). Gads may promote cross-talk between the LAT and SLP-76 signaling complexes, thereby coupling membrane-proximal events to downstream signaling pathways (Liu et al. 1999). The LAT-Gads-SLP-76 complex creates a platform for the recruitment of multiple signaling molecules, including PLCgamma1, GRB2, NCK, Rho GEFs, VAV and the Tec-family kinases ITK and BTK (Liu et al. 1999 & 2001, Asada et al. 1999, Yablonski et al. 2001).
Where:
  GADS:SLP76 = complex of LCP2, GRAP2
  p-5Y-LAT:p-SHC1:GRB2:SOS1:GADS:SLP76 = complex of p-5Y-LAT:p-SHC1:GRB2:SOS1, GADS:SLP76
References, PMID: 16467851, 15065860, 10224278, 11607830, 11390650, 10021361, 12496416
Leads to: step 7
Leads on, in another pathway, to: Phosphorylation of SLP-76 by p-SYK (in FCERI mediated MAPK activation)

Reaction 7: Recruitment of PLC-gamma to SLP-76 and p-5Y-LAT
Reaction: p-5Y-LAT:p-SHC1:GRB2:SOS1:GADS:SLP76 [plasma membrane] + PLC gamma1,2 [cytosol] -> p-5Y-LAT:p-SHC1:GRB2:SOS1:GADS:SLP76:PLCG [plasma membrane]
The phospholipase PLC-gamma is an important mediator of TCR, FCERI and DAP12 signal transduction. PLC-gamma hydrolyzes phosphatidylinositol 4,5-bisphosphate (PIP2) to produce inositol 1,4,5-trisphosphate (IP3) and diacylglycerol (DAG) and in-turn promotes the Ca+2 influx and activation of NFAT. Activation of PLC-gamma1 entails the binding of PLC-gamma1 to both LAT and SLP-76 adapter proteins. The amino-terminal SH2 domain of PLC-gamma1 was shown to preferentially bind phosphorylated LAT Y132 with high affinity and no detectable binding to phosphorylated tyrosines 171, 191, and 226. PLC-gamma1 was also shown to bind the adapter protein SLP-76 indirectly through GADS, which is bound to LAT at Y171 and Y191. SH3 domain of PLC-gamma1 associates with the proline-rich region of SLP-76 (Yablonski et al. 2001). PLC-gamma1 associates with Gads/SLP-76 complex before binding to p-Y132 of LAT (Houtman et al. 2005). PLC-gamma1 association with LAT is stabilized by Gads/SLP-76 bound to LAT (Zhu et al.2003). Association of PLC-gamma to LAT and SLP-76 couples it to the kinases (Syk and Tec family kinase) required for tyrosine phosphorylation and activation of PLC-gamma.
Mast cells express both PLC-gamma1 and PLC-gamma2 isoforms, which are phosphorylated by BTK/ITK and/or SYK. FCERI-dependent Ca2+ release requires the recruitment of PLC-gamma by SLP-76 and LAT. In mast cells, increased intracellular calcium triggers rapid release of preformed mediators, through a process of vesicle exocytosis, known as degranulation.
Recruitment and activation of phospholipase C gamma (PLC-gamma) is involved in DAP12 signal transduction. Phosphorylation of multiple substrates including PLC-gamma1 has been observed in Ly49D/DAP12 triggered NK cells (McVicar et al. 1998). In myeloid cells, PLC-gamma2 is recruited and then phosphorylated upon activation of TREM2 and DAP12 (Peng et al. 2010).
Where:
  PLC gamma1,2 = any of PLCG1, PLCG2
  p-5Y-LAT:p-SHC1:GRB2:SOS1:GADS:SLP76:PLCG = complex of p-5Y-LAT:p-SHC1:GRB2:SOS1:GADS:SLP76, PLC gamma1,2
References, PMID: 15065860, 16081816, 20484116, 9830044, 10811803, 11390650, 12640123, 12471105, 12496416
Leads to: step 8

Reaction 8: Phosphorylation of SLP-76 by p-SYK
Reaction: p-5Y-LAT:p-SHC1:GRB2:SOS1:GADS:SLP76:PLCG [plasma membrane] + 3 ATP [cytosol] -> 3 ADP [cytosol] + p-5Y-LAT:p-SHC1:GRB2:SOS1:GADS:p-Y113,Y128,Y145-SLP-76:PLCG [plasma membrane]
Enzyme or catalyst: DAP12 Receptors:p-DAP12:p-6Y-SYK [plasma membrane], protein tyrosine kinase activity (active unit: SYK/LCK/ZAP-70) (EC 2.7.10.2)
SLP-76 lacks intrinsic catalytic activity and acts as a scaffold, recruiting other proteins for correct localization during molecular signal transduction (Bogin et al. 2007). Activation of DAP12-associated receptors leads to tyrosine phosphorylation of SLP-76 (Gross et al. 1999). SLP-76 has three potential tyrosine phosphorylation sites within its amino terminus region: Y113, Y128, and Y145. Phosphorylation may be mediated by SYK, analogous to the role of ZAP-70 in phosphorylating T-cell SLP-76 (Bubeck-Wardenberg et al. 1996).
Where:
  p-5Y-LAT:p-SHC1:GRB2:SOS1:GADS:p-Y113,Y128,Y145-SLP-76:PLCG = complex of GADS:p-Y113,Y128,Y145-SLP-76, p-5Y-LAT:p-SHC1:GRB2:SOS1, PLC gamma1,2
  GADS:p-Y113,Y128,Y145-SLP-76 = complex of p-Y113,128,145-LCP2, GRAP2
  p-Y113,128,145-LCP2: with O4'-phospho-L-tyrosine at 113, O4'-phospho-L-tyrosine at 128, O4'-phospho-L-tyrosine at 145
References, PMID: 10026222, 8702662, 19592646, 17420479
Leads to: step 12

Reaction 9: SOS mediated nucleotide exchange of RAS (SHC)
Reaction: p21 RAS:GDP [plasma membrane] + GTP [cytosol] -> GDP [cytosol] + p21 RAS:GTP [plasma membrane]
Enzyme or catalyst: p-5Y-LAT:p-SHC1:GRB2:SOS1 [plasma membrane], guanyl-nucleotide exchange factor activity (active unit: SOS1)
GRB2-bound SOS promotes the formation of active GTP-bound RAS. This activates the mitogen-activated protein kinase (MAPK) cascade, leading to cell growth and differentiation.
Where:
  p21 RAS:GDP = complex of GDP, mature p21 RAS
  mature p21 RAS = any of S-Farn-Me-PalmS KRAS4A, S-Farn-Me PalmS NRAS, S-Farn-Me-2xPalmS HRAS, S-Farn-Me KRAS4B
  S-Farn-Me-PalmS KRAS4A: with S-farnesyl-L-cysteine methyl ester at 186, S-palmitoyl-L-cysteine at 180
  S-Farn-Me PalmS NRAS: with S-farnesyl-L-cysteine methyl ester at 186, S-palmitoyl-L-cysteine at 181
  S-Farn-Me-2xPalmS HRAS: with S-farnesyl-L-cysteine methyl ester at 186, S-palmitoyl-L-cysteine at 181, S-palmitoyl-L-cysteine at 184
  S-Farn-Me KRAS4B: with S-farnesyl-L-cysteine methyl ester at 185
  p21 RAS:GTP = complex of GTP, mature p21 RAS
References, PMID: 9690470

Reaction 10: p85 regulatory unit of PI3K binds p-6Y-SYK
Reaction: PI3K [cytosol] + DAP12 Receptors:p-DAP12:p-6Y-SYK [plasma membrane] -> DAP12 Receptors:p-DAP12:p-6Y-SYK:PI3K [plasma membrane]
Phosphoinositide 3-kinases (PI3Ks) are one of the downstream effectors of activated SYK. The p85 alpha regulatory subunit of PI3K has been shown to interact with SYK phospho-tyrosine Y323. In DAP12 signaling SYK acts via the PI3K-dependent pathway to control NK cell-mediated cytotoxicity. SYK-coupled PI3K is rapidly activated and triggers a sequential activation of VAV2/VA3, RAC1, PAK1, MEK and ERK to mediate NK cell-mediated lysis (Jiang et al. 2002, Moon et al. 2005).
Where:
  PI3K = complex of PI3K-catalytic subunit, PI3K-regulatory subunit
  PI3K-catalytic subunit = any of PIK3CA, PIK3CB
  PI3K-regulatory subunit = any of PIK3R1, PIK3R2
  DAP12 Receptors:p-DAP12:p-6Y-SYK:PI3K = complex of PI3K, DAP12 receptors:p-Y91,Y102-DAP12 dimer, p-6Y-SYK
References, PMID: 15536084, 11907067
Leads to: step 11

Reaction 11: PI3K phosphorylates PIP2 to PIP3
Reaction: PIP2 [plasma membrane] + ATP [cytosol] -> PIP3 [plasma membrane] + ADP [cytosol]
Enzyme or catalyst: DAP12 Receptors:p-DAP12:p-6Y-SYK:PI3K [plasma membrane], 1-phosphatidylinositol-4,5-bisphosphate 3-kinase activity (active unit: PI3K) (EC 2.7.1.153)
Activated PI3K phosphorylates phosphatidylinositol (PI) 4-phosphate and PI 4,5-bisphosphate (PIP2) to generate PI 3,4-bisphosphate and PI 3,4,5-triphosphate (PIP3) and these second messengers recruit other signaling proteins containing plecstrin homology (PH) domain. Products of PI3K are involved in the regulation of PLC-gamma 1 and VAV activation. The PH domain of PLC-gamma 1 binds to PIP3 and is targeted to the membrane. PIP3 binds to the PH domain of VAV2/VAV3 and increases it activity and PI3K may also strongly stimulate VAV activity by converting an inhibitory regulator VAV to an activator (Toker & Cantley 1997, Fischer et al. 1998, Falasca et al. 1998).
Where:
  PIP2 = 1-phosphatidyl-1D-myo-inositol 4,5-bisphosphate(5-)
  PIP3 = 1-phosphatidyl-1D-myo-inositol 3,4,5-trisphosphate(7-)
References, PMID: 9192891, 12660731, 15536084, 9695188, 9430633
Leads to: step 12

Reaction 12: Recruitment of VAV and BTK to p-SLP-76
Reaction: BTK [cytosol] + PIP3 [plasma membrane] + p-5Y-LAT:p-SHC1:GRB2:SOS1:GADS:p-Y113,Y128,Y145-SLP-76:PLCG [plasma membrane] + VAV2,VAV3 [cytosol] -> p-5Y-LAT:GRB2:SOS1:GADS:p-Y113,Y128,Y145-SLP-76:PLCG:VAV:BTK:PIP3 [plasma membrane]
VAV2 and VAV3 are expressed in human NK cells and play a central role in NK cell-mediated cytotoxicity. They are required for DAP12-mediated signaling; their loss profoundly impairs DAP12-induced cytotoxicity (Billadeau et al. 2000, Cella et al. 2004). Phosphorylated SLP-76 tyrosines Y113 and Y128 provide binding sites for the SH2 domains of VAV. The binding of VAV to these phosphotyrosine residues may link SLP-76 to the Jun amino-terminal kinase (JNK) pathway and the actin cytoskeleton. Y145 has been implicated in the binding of SLP-76 to the Tec family kinase BTK (Kettner et al. 2003). BTK is required for secretion of pro-inflammatory cytokines, phosphorylation of ERK1/2 and PLCgamma and Ca2+ mobilization (Ormsby et al. 2011).
Where:
  VAV2,VAV3 = any of VAV2, VAV3
  p-5Y-LAT:GRB2:SOS1:GADS:p-Y113,Y128,Y145-SLP-76:PLCG:VAV:BTK:PIP3 = complex of BTK, PIP3, p-5Y-LAT:p-SHC1:GRB2:SOS1:GADS:p-Y113,Y128,Y145-SLP-76:PLCG, VAV2,VAV3
References, PMID: 15365099, 10934226, 12640123, 21659545
Leads to: step 16, step 13

Reaction 13: Phosphorylation of BTK by p-SYK
Reaction: p-5Y-LAT:GRB2:SOS1:GADS:p-Y113,Y128,Y145-SLP-76:PLCG:VAV:BTK:PIP3 [plasma membrane] + 2 ATP [cytosol] -> 2 ADP [cytosol] + p-5Y-LAT:GRB2:SOS1:GADS:p-3Y-SLP-76:PLCG:VAV:p-Y223,Y551-BTK [plasma membrane]
Enzyme or catalyst: DAP12 Receptors:p-DAP12:p-6Y-SYK [plasma membrane], protein tyrosine kinase activity (active unit: SYK/LCK/ZAP-70) (EC 2.7.10.2)
In myeloid cells BTK is phosphorylated on Y551 upon DAP12 activation in a SYK kinase-dependent manner. Y551 is located in the activation loop of BTK, known to be required for activation and kinase activity. Y223 in the SH3 domain of BTK is autophosphorylated, which may also be involved in BTK activation (Ormsby et al. 2010, Rawlings et al. 1996).
Where:
  p-5Y-LAT:GRB2:SOS1:GADS:p-3Y-SLP-76:PLCG:VAV:p-Y223,Y551-BTK = complex of PIP3, p-5Y-LAT:p-SHC1:GRB2:SOS1:GADS:p-Y113,Y128,Y145-SLP-76:PLCG, p-Y223,Y551-BTK, VAV2,VAV3
  p-Y223,Y551-BTK: with O4'-phospho-L-tyrosine at 223, O4'-phospho-L-tyrosine at 551
References, PMID: 8629002, 21659545
Leads to: step 14

Reaction 14: Phosphorylation of PLC-gamma by p-BTK/p-SYK
Reaction: 4 ATP [cytosol] + p-5Y-LAT:GRB2:SOS1:GADS:p-3Y-SLP-76:PLCG:VAV:p-Y223,Y551-BTK [plasma membrane] -> 4 ADP [cytosol] + p-5Y-LAT:GRB2:SOS:GADS:p-3Y-SLP-76:p-2Y-BTK:VAV:p-PLCG [plasma membrane]
Enzyme or catalyst: p-SYK/p-BTK [plasma membrane], protein tyrosine kinase activity (active unit: p-SYK,p-BTK) (EC 2.7.10.2)
Three tyrosine residues at positions 771, 783 and 1254 in PLCgamma1 have been identified as the sites of receptor tyrosine kinase phosphorylation. Of these Y783 and Y1254 are required for PLC-gamma1 activation.
In myeloid cells phosphorylation of the tyrosine residues of PLC-gamma1 is mediated by SYK and BTK kinases (Ormsby et al. 2010, Kim et al. 1994, Law et al. 1996, Watanabe et al. 2001).
Where:
  p-5Y-LAT:GRB2:SOS:GADS:p-3Y-SLP-76:p-2Y-BTK:VAV:p-PLCG = complex of p-5Y-LAT:p-SHC1:GRB2:SOS1:GADS:p-Y113,Y128,Y145-SLP-76:p-PLCG, PIP3, p-Y223,Y551-BTK, VAV2,VAV3
  p-5Y-LAT:p-SHC1:GRB2:SOS1:GADS:p-Y113,Y128,Y145-SLP-76:p-PLCG = complex of GADS:p-Y113,Y128,Y145-SLP-76, p-5Y-LAT:p-SHC1:GRB2:SOS1, p-4Y-PLCG
  p-4Y-PLCG = any of p-4Y-PLCG2, p-PLCG1
  p-4Y-PLCG2: with O4'-phospho-L-tyrosine at 753, O4'-phospho-L-tyrosine at 759, O4'-phospho-L-tyrosine at 1217, O4'-phospho-L-tyrosine at 1197
  p-PLCG1: with O4'-phospho-L-tyrosine at 472, O4'-phospho-L-tyrosine at 771, O4'-phospho-L-tyrosine at 783, O4'-phospho-L-tyrosine at 1253
  p-SYK/p-BTK = any of DAP12 Receptors:p-DAP12:p-6Y-SYK, p-5Y-LAT:GRB2:SOS1:GADS:p-3Y-SLP-76:PLCG:VAV:p-Y223,Y551-BTK
References, PMID: 11507089, 1708307, 15184383, 21659545, 8657103
Leads to: step 15

Reaction 15: Release of p-PLCG1
Reaction: p-5Y-LAT:GRB2:SOS:GADS:p-3Y-SLP-76:p-2Y-BTK:VAV:p-PLCG -> p-5Y-LAT:GRB2:SOS:GADS:p-3Y-SLP-76:p-2Y-BTK:VAV + p-4Y-PLCG
Takes place in: plasma membrane
Activated PLC-gamma1 disassociates from LAT. Membrane binding is crucial for PLC-gamma 1 activity. The PH-domain of PLC-gamma 1 binds to phosphatidylinositol 3,4,5-trisphosphate [PdtIns(3,4,5)P3], and is targeted to the membrane (Todderud et al. 1990, Wang & Wang. 2003, Kim et al. 2000). Activated PLCG1 then hydrolyses PIP2 to Inositol 1,4,5-triphosphate (IP3) and DAG
Where:
  p-5Y-LAT:GRB2:SOS:GADS:p-3Y-SLP-76:p-2Y-BTK:VAV = complex of PIP3, GADS:p-Y113,Y128,Y145-SLP-76, p-Y223,Y551-BTK, p-5Y-LAT:p-SHC1:GRB2:SOS1, VAV2,VAV3
References, PMID: 2374928, 12911816, 11048639

Reaction 16: Phosphorylation and activation of VAV2/VAV3 by SYK
Reaction: p-5Y-LAT:GRB2:SOS1:GADS:p-Y113,Y128,Y145-SLP-76:PLCG:VAV:BTK:PIP3 [plasma membrane] + ATP [cytosol] -> ADP [cytosol] + p-5Y-LAT:PLCG1:GADS:p-3Y-SLP-76:BTK:p-VAV [plasma membrane]
Enzyme or catalyst: DAP12 Receptors:p-DAP12:p-6Y-SYK [plasma membrane], protein tyrosine kinase activity (active unit: SYK/LCK/ZAP-70) (EC 2.7.10.2)
VAV exists in an auto-inhibitory state, folded in such a way as to inhibit the GEF activity of its DH domain. This folding is mediated through binding of tyrosines in the acidic domain to the DH domain and through binding of the calponin homology (CH) domain to the C1 region. Activation of VAV may involve three events which relieve this auto-inhibition: phosphorylation of tyrosines in the acidic domain causes them to be displaced from the DH domain; binding of a ligand to the CH domain may cause it to release the C1 domain; binding of the PI3K product PIP3 to the PH domain may alter its conformation (Aghazadeh et al. 2000). VAV2/3 are phosphorylated on Y172/Y173 respectively in the acidic domain. This is mediated by SYK and Src-family tyrosine kinases (Deckert et al. 1996, Schuebel et al. 1998). Once activated, VAV2/VAV3 are involved in the activation of RAC1, PAK1, MEK and ERK.
Where:
  p-5Y-LAT:PLCG1:GADS:p-3Y-SLP-76:BTK:p-VAV = complex of BTK, PIP3, p-Y172-VAV2,p-Y173-VAV3, p-5Y-LAT:p-SHC1:GRB2:SOS1:GADS:p-Y113,Y128,Y145-SLP-76:PLCG
  p-Y172-VAV2,p-Y173-VAV3 = any of p-Y172-VAV2, p-Y173-VAV3
  p-Y172-VAV2: with O4'-phospho-L-tyrosine at 172
  p-Y173-VAV3: with O4'-phospho-L-tyrosine at 173
References, PMID: 11007481, 8986718
Leads to: step 17

Reaction 17: Activation of RAC1 by VAV2/3
Reaction: GTP [cytosol] + RAC1:GDP [cytosol] -> RAC1:GTP [plasma membrane] + GDP [cytosol]
Enzyme or catalyst: p-5Y-LAT:PLCG1:GADS:p-3Y-SLP-76:BTK:p-VAV [plasma membrane], guanyl-nucleotide exchange factor activity (active unit: p-Y172-VAV2,p-Y173-VAV3)
Activated VAV2/3 act as guanine nucleotide exchange factors (GEFs) for RAC-1, catalysing the exchange of bound GDP for GTP.
Where:
  RAC1:GDP = complex of GDP, RAC1
  RAC1:GTP = complex of GTP, RAC1
References, PMID: 11094073, 10744696

Participating genes (29): B2M, BTK, FYN, GRAP2, GRB2, HLA-E, HRAS, KLRC2, KLRD1, KLRK1, KRAS, LAT, LCK, LCP2, NRAS, PIK3CA, PIK3CB, PIK3R1, PIK3R2, PLCG1, PLCG2, RAC1, SHC1, SOS1, SYK, TREM2, TYROBP, VAV2, VAV3